One subsystem of iEC1349_Crooks, a genome-scale metabolic model of Escherichia coli ATCC 8739: 20 reactions and 21 genes.
The model file names no subsystems; reactions are grouped by the subsystem or pathway that their identifiers have in BiGG, VMH, KEGG or MetaCyc, so a group may be only a fragment of its pathway.

- L-Allo-threonine + Nicotinamide adenine dinucleotide phosphate ⇌ L-2-Amino-3-oxobutanoate + H+ + Nicotinamide adenine dinucleotide phosphate - reduced in the cytosol. L-allo-threonine dehydrogenase (EC 1.1.1.381), encoded by ECOLC_RS11360. Rhea 30057, 30058; KEGG R10851; MetaNetX MNXR96121.
- L-2-Amino-3-oxobutanoate + H+ → Aminoacetone + CO2 in the cytosol. L-2-amino-3-oxobutanoate decarboxylation (spontaneous) (EC 1.1.1.381), spontaneous (no gene). Rhea 25654, 25655; KEGG R03758; MetaNetX MNXR95851.
- Aminoacetone + H+ + Nicotinamide adenine dinucleotide - reduced ⇌ 1-Aminopropan-2-ol + Nicotinamide adenine dinucleotide in the cytosol. Aminopropanol dehydrogenase reversible (EC 2.3.1.37, 1.1.1.75), encoded by gldA [ECOLC_RS21920]. Rhea 16520, 16519; KEGG R03759; MetaNetX MNXR95894.
- L-Aspartate + ATP ⇌ 4-Phospho-L-aspartate + ADP in the cytosol. Aspartate kinase (EC 2.7.2.4), encoded by ECOLC_RS19615 or metL [ECOLC_RS21955] or ECOLC_RS21535. Rhea 23779, 23777; KEGG R00480; MetaNetX MNXR96085.
- L-Aspartate 4-semialdehyde + Nicotinamide adenine dinucleotide phosphate + Phosphate ⇌ 4-Phospho-L-aspartate + H+ + Nicotinamide adenine dinucleotide phosphate - reduced in the cytosol. Aspartate-semialdehyde dehydrogenase (EC 1.2.1.11), encoded by ECOLC_RS01495. Rhea 24285, 24284; KEGG R02291; MetaNetX MNXR96039.
- L-Homoserine + Nicotinamide adenine dinucleotide phosphate ⇌ L-Aspartate 4-semialdehyde + H+ + Nicotinamide adenine dinucleotide phosphate - reduced in the cytosol. Homoserine dehydrogenase (NADPH) (EC 1.1.1.3), encoded by metL [ECOLC_RS21955] or ECOLC_RS19615. Rhea 15761, 15764; KEGG R01775; MetaNetX MNXR100734.
- L-Aspartate 4-semialdehyde + Pyruvate → 2,3-Dihydrodipicolinate + 2 H2O + H+ in the cytosol. Dihydrodipicolinate synthase, encoded by ECOLC_RS06435. Rhea 14846, 14848; MetaNetX MNXR125801.
- 2,3-Dihydrodipicolinate + H+ + Nicotinamide adenine dinucleotide phosphate - reduced → Nicotinamide adenine dinucleotide phosphate + 2,3,4,5-Tetrahydrodipicolinate in the cytosol. Dihydrodipicolinate reductase (NADPH) (EC 1.3.1.26), encoded by ECOLC_RS19460. MetaNetX MNXR134418.
- H2O + Succinyl-CoA + 2,3,4,5-Tetrahydrodipicolinate → Coenzyme A + N-Succinyl-2-L-amino-6-oxoheptanedioate in the cytosol. Tetrahydrodipicolinate succinylase (EC 2.3.1.117), encoded by ECOLC_RS18775. Rhea 17325, 17327; KEGG R04365; MetaNetX MNXR104806.
- 2-Oxoglutarate + N-Succinyl-LL-2,6-diaminoheptanedioate ⇌ L-Glutamate + N-Succinyl-2-L-amino-6-oxoheptanedioate in the cytosol. Succinyldiaminopimelate transaminase (EC 2.6.1.17), encoded by ECOLC_RS01870. Rhea 11960, 11961; KEGG R04475; MetaNetX MNXR104301.
- ATP + L-Homoserine → ADP + H+ + O-Phospho-L-homoserine in the cytosol. Homoserine kinase (EC 2.7.1.39), encoded by ECOLC_RS19610. Rhea 13985, 13987; KEGG R01771; MetaNetX MNXR100737.
- H2O + O-Phospho-L-homoserine → Phosphate + L-Threonine in the cytosol. Threonine synthase (EC 4.2.3.1), encoded by ECOLC_RS19605. Rhea 10842, 10841; KEGG R01466; MetaNetX MNXR104846.
- L-Threonine → Acetaldehyde + Glycine in the cytosol. Threonine aldolase (EC 4.1.2.5, 4.1.2.48), encoded by ECOLC_RS06065 or ECOLC_RS14645. Rhea 19625, 19626; KEGG R00751; MetaNetX MNXR104833.
- H2O + L-Threonine O-3-phosphate → Phosphate + L-Threonine in the periplasm. Phospho-L-threonine phosphatase (periplasmic) (EC 3.1.3), encoded by ECOLC_RS21355. Rhea 30582, 30580; MetaNetX MNXR103332.
- H2O + N-Succinyl-LL-2,6-diaminoheptanedioate → LL-2,6-Diaminoheptanedioate + Succinate in the cytosol. Succinyl-diaminopimelate desuccinylase (EC 3.5.1.18), encoded by ECOLC_RS06475. Rhea 22611, 22608; KEGG R02734; MetaNetX MNXR104300.
- LL-2,6-Diaminoheptanedioate ⇌ Meso-2,6-Diaminoheptanedioate in the cytosol. Diaminopimelate epimerase (EC 5.1.1.7), encoded by ECOLC_RS22640. Rhea 15396, 15395; KEGG R02735; MetaNetX MNXR97143.
- Meso-2,6-Diaminoheptanedioate + H+ → CO2 + L-Lysine in the cytosol. Diaminopimelate decarboxylase (EC 4.1.1.20), encoded by ECOLC_RS04680. Rhea 15101, 15104; KEGG R00451; MetaNetX MNXR97141.
- L-Lysine ⇌ (3S)-3,6-Diaminohexanoate in the cytosol. Lysine 2,3-aminomutase (EC 5.4.3.2), encoded by ECOLC_RS20790. Rhea 19177, 19180; KEGG R00461; MetaNetX MNXR101254.
- H+ + L-Lysine → 1,5-Diaminopentane + CO2 in the cytosol. Lysine decarboxylase (EC 4.1.1.18), encoded by ECOLC_RS18675 or ECOLC_RS20950. Rhea 22353, 22354; KEGG R00462; MetaNetX MNXR101256.
- L-Allo-threonine → Acetaldehyde + Glycine in the cytosol. L-allo-Threonine Aldolase, encoded by ECOLC_RS06065 or ECOLC_RS14645.

Subsystem: Threonine and Lysine Metabolism